Relations of Homo sapiens DOK5 in Comparative Toxicogenomics Database, through Pathway Commons
This database curates links between chemicals and genes. Its gene-to-gene pairs are inferred by rule, often only because both genes are linked to the same chemical, so the cited papers may not show a direct effect.

DOK5 has its expression controlled by INS [PMID 28628672]; NOG [PMID 27188386].
DOK5 is affected by 3-isobutyl-1-methyl-7H-xanthine [PMID 28628672]; 8-Br-cAMP [PMID 22079614]; Aflatoxin B2 alpha [PMID 30157460]; Arsenic Trioxide [PMID 20458559]; CGP 52608 [PMID 28238834]; acrylamide [PMID 32763439]; aflatoxin B1 [PMID 27153756]; arsenite(3-) [PMID 23974009]; belinostat [PMID 26272509]; benzo[a]pyrene [PMID 27901495, 30157460]; bisphenol A [PMID 28628672]; cadmium atom [PMID 24376830]; calcitriol [PMID 26485663]; clothianidin [PMID 31626844]; dexamethasone [PMID 28628672]; dorsomorphin [PMID 27188386]; endosulfan [PMID 26615145]; indometacin [PMID 28628672]; levonorgestrel [PMID 19074003]; methylmercury chloride [PMID 28001369]; nickel atom [PMID 24768652]; panobinostat [PMID 27188386]; paracetamol [PMID 26690555]; silicon dioxide [PMID 23806026]; sodium arsenite [PMID 29301061, 34032870].
DOK5 is affected by sunitinib [PMID 31533062]; testosterone undecanoate [PMID 19074003]; trichostatin A [PMID 24935251, 26272509, 27188386]; valproic acid [PMID 23179753, 24383497, 24935251, 25979313, 27188386, 28001369 and 2 more]; vorinostat [PMID 27188386].
DOK5 is in a complex with RORA.